One subsystem of OptFlux repository model iCyp752, a genome-scale metabolic model of an organism that the file does not name: 1 reaction and 1 gene.
The model file names no subsystems; reactions are grouped by the subsystem or pathway that their identifiers have in BiGG, VMH, KEGG or MetaCyc, so a group may be only a fragment of its pathway.

- H2O + PPi => H+ + 2 Phosphate in the cytosol. Pyrophosphate phosphohydrolase (EC 3.6.1.1), encoded by PCC8801_2042.

Subsystem: (aminomethyl)phosphonate degradation